Pathway figure: Rice Circadian Clock Regulates Tiller Growth and Panicle Development Through Strigolactone Signaling and Sugar Sensing
Paper: The Rice Circadian Clock Regulates Tiller Growth and Panicle Development Through Strigolactone Signaling and Sugar Sensing. Fang Wang, et al. Plant Cell. 2020 Oct;32(10):3124-3138. PMC7534462, F8

Caption: OsCCA1 Integrates the Sugar Response and Expression of OsTB1, D10, D14, and IPA1 to Regulate Tillering and Panicle Development.OsCCA1 positively regulates expression of OsTB1, D10, D14, and IPA1. Boxed region indicates SL pathway related genes and their actions, leading to negative regulation of tiller-bud development (via OsTB1, D14, and IPA1) and positive regulation of panicle development (via IPA1; ; ). D10 and D14 encode SL biosynthesis and receptor proteins, respectively. Perception of SL (blue circle) by D14 leads to degradation of D53, which relieves the repression of transcriptional activation of IPA1 by D53. OsCCA1 may also participate in SL signaling through OsTB1. In roots and tiller buds, photosynthetic sugars can serve as a negative regulator to repress OsCCA1 expression, balancing tiller-bud and panicle development. OsPRR1 negatively regulates the expression of OsCCA1 to mediate rice plant architecture. Solid and dashed lines indicate the steps with experimental evidence from this study and previous reports, respectively. Arrows and stops show positive and negative regulation, respectively. In the rice plant, photosynthetic sugars (red hexagon) produced in leaves are transported (dashed arrows) into roots, tiller buds, and panicles. Note that other pathways such as auxin, cytokinin, and brassinosteroid can also regulate tiller-bud outgrowth.
